ModelSEED biochemistry: EC 1.17.7

9 reactions.

rxn14070 | (E)-4-hydroxy-3-methylbut-2-en-1-yl-diphosphate:oxidized ferredoxin oxidoreductase (hydrating) | H+ + 2-C-methyl-D-erythritol2-4-cyclodiphosphate + 2 Reducedferredoxin <=> H2O + 1-Hydroxy-2-methyl-2-butenyl 4-diphosphate + 2 Oxidizedferredoxin | EC 1.17.7.1; KEGG R08689; also called (E)-4-hydroxy-3-methylbut-2-en-1-yl-diphosphate:oxidized ferredoxin; (E)-4-hydroxy-3-methylbut-2-en-1-yl-diphosphate:oxidized ferredoxinoxidoreductase (hydrating); not balanced as written (CI:2)
rxn26477 | (E)-4-hydroxy-3-methylbut-2-enyl-diphosphate synthase | H2O + 1-Hydroxy-2-methyl-2-butenyl 4-diphosphate + 2 Oxidized-ferredoxins <=> H+ + 2-C-methyl-D-erythritol2-4-cyclodiphosphate + 2 Reduced-ferredoxins | EC 1.17.7.1; MetaCyc RXN0-882; also called (E)-4-hydroxy-3-methylbut-2-en-1-yl-diphosphate:oxidized ferredoxin oxidoreductase; (E)-4-hydroxy-3-methylbut-2-en-1-yl-diphosphate:protein-disulfide oxidoreductase (hydrating) (incorrect); (E)-4-hydroxy-3-methylbut-2-enyl diphosphate synthase; 4-hydroxy-3-methylbut-2-en-1-yl diphosphate synthase
rxn28796 | RXN0-882.d | H2O + 1-Hydroxy-2-methyl-2-butenyl 4-diphosphate + 2 Oxidized-ferredoxins <=> H+ + 2-C-methyl-D-erythritol2-4-cyclodiphosphate + 2 Reduced-ferredoxins | EC 1.17.7.1; MetaCyc RXN0-882; also called (E)-4-hydroxy-3-methylbut-2-en-1-yl-diphosphate:oxidized ferredoxin oxidoreductase; (E)-4-hydroxy-3-methylbut-2-en-1-yl-diphosphate:protein-disulfide oxidoreductase (hydrating) (incorrect); (E)-4-hydroxy-3-methylbut-2-enyl diphosphate synthase; (E)-4-hydroxy-3-methylbut-2-enyl-diphosphate synthase; obsolete duplicate of rxn26477
rxn32619 | (E)-4-hydroxy-3-methylbut-2-en-1-yl-diphosphate:oxidized ferredoxin | H+ + 2-C-methyl-D-erythritol2-4-cyclodiphosphate + 2 Reducedferredoxin <=> H2O + 1-Hydroxy-2-methyl-2-butenyl 4-diphosphate + 2 Oxidizedferredoxin | EC 1.17.7.1; KEGG R08689; also called (E)-4-hydroxy-3-methylbut-2-en-1-yl-diphosphate:oxidized ferredoxin oxidoreductase (hydrating); (E)-4-hydroxy-3-methylbut-2-en-1-yl-diphosphate:oxidized ferredoxinoxidoreductase (hydrating); not balanced as written (CI:2); obsolete duplicate of rxn14070
rxn15941 | 7(1)-hydroxychlorophyll a:ferredoxin oxidoreductase | 3 H+ + 2 Reducedferredoxin + 7(1)-Hydroxychlorophyll a <=> H2O + Chlorophyll a + 2 Oxidizedferredoxin | EC 1.17.7.2; KEGG R09071; not balanced as written (CI:2)
rxn24373 | 7-hydroxymethyl chlorophyll a reductase | 3 H+ + 7(1)-Hydroxychlorophyll a + 2 Reduced-ferredoxins <=> H2O + Chlorophyll a + 2 Oxidized-ferredoxins | EC 1.17.7.2; MetaCyc RXN-7679; also called 71-hydroxychlorophyll a:ferredoxin oxidoreductase; HCAR
rxn24374 | 7-hydroxymethyl chlorophyll a reductase | 3 H+ + 7(1)-Hydroxychlorophyll a + 2 Reduced-ferredoxins <=> H2O + Chlorophyll a + 2 Oxidized-ferredoxins | EC 1.17.7.2; MetaCyc RXN-7679; also called 71-hydroxychlorophyll a:ferredoxin oxidoreductase; HCAR; obsolete duplicate of rxn24373
rxn43581 | unnamed reaction | H2O + 1-Hydroxy-2-methyl-2-butenyl 4-diphosphate + Oxidized-flavodoxins <=> H+ + 2-C-methyl-D-erythritol2-4-cyclodiphosphate + Reduced-flavodoxins | EC 1.17.7.3; MetaCyc RXN-15878; not balanced as written (CI:2)
rxn41546 | unnamed reaction | H2O + Isopentenyldiphosphate + 2 Oxidized-ferredoxins <=> 2 H+ + 1-Hydroxy-2-methyl-2-butenyl 4-diphosphate + 2 Reduced-ferredoxins | EC 1.17.7.4; MetaCyc ISPH2-RXN